Caption: Deuterium labeling schema in glycolysis and from PEP-CK pathway.A, n of glycolysis pathway to pyruvate is 1.5 plus a single label that may be added at the LDH reductive step, the latter being a function of the proportion of NADH generated at GAPDH in glycolysis relative to other dehydrogenases. The 2H/1H on the methyl group of lactate and pyruvate is 1.5 due to triose-phosphate isomerization, as label from C3 in 1,3-bis-PG (C1 of glucose) is retained, whereas label in C2 of 1,3-bis-PG is not retained in the pyruvate and lactate methyl group. Glycerol input to the triose-phosphate pool is depicted and has the same deuterium labeling signature as glycolysis from glucose (label in C3 of 1,3-bis-PG, retained in pyruvate and lactate). B, n of PEP-CK/OAA (TCA cycle) pathway to pyruvate is 3 in the methyl group plus a single label at LDH as a direct proportionality of the fraction of NADH generated in the TCA cycle relative to GAPDH, as noted in (A). NADH generated at isocitrate dehydrogenases is not shown but considered in the model as incorporating label from NADH into lactate via LDH in the presence of 2H2O (46). LDH, lactate dehydrogenase; OAA, oxaloacetate; 2H2O, heavy water; PEP-CK, phosphoenolpyruvate-carboxykinase; TCA, tricarboxylic acid
Paper: Measurement of glycolysis with heavy water labeling. Naveed Ziari, et al. J Biol Chem. 2026 Jun;302(6). PMC13241725, F1
Pathway figure: Deuterium labeling schema in glycolysis and from PEP-CK pathway
